GRIP2: pathway-derived functional interactions
Reactome functional interaction network. Organism: Homo sapiens.

- GRIP2 is acted on by [catalysis] NSF, PRKCA, PRKCB, PRKCG.
- GRIP2 is functionally linked, without direction, to [shared input] AP2A1, AP2A2, AP2B1, AP2M1, AP2S1, GRIA1, GRIA2, GRIA3, GRIA4.
- GRIP2 is inhibited by (-) [inhibition, shared input] PICK1.
- GRIP2 is inhibited by (-) [inhibition] TSPAN7.